Mitochondrial and metabolic checkpoints of T-cell activation and apoptosis signals
Mitochondrial hyperpolarization: a checkpoint of T-cell life, death and autoimmunity. Andras Perl, et al. Trends Immunol. ;25(7):360-367. PMC4034110, Figure 1

Mitochondrial and metabolic checkpoints of T-cell activation and apoptosis signals. Antigen binding-initiated signaling through the T-cell receptor (TCR)–CD3–TCRζ-chain complex and the CD28 co-stimulatory molecule activate phosphoinositide 3-kinase (PI3-K) and protein tyrosine kinase (PTK). Increased cytosolic Ca2+; concentration activates the serine/threonine phosphatase calcineurin, which dephosphorylates the NFAT. Dephosphorylated NFAT can translocate to the nucleus, where it promotes transcription of interleukin-2 (IL-2) in concert with AP-1 and NF-κB. Ca2+ flux into mitochondria increases production of reactive oxygen intermediates (ROIs) and NF-κB activation []. Excess ROI production and disruption of ΔΨm lead to activation-induced cell death executed by caspase-3 (digesting vitally important proteins PARP, 70K U1RNP, lamin and actin) and caspase-activated DNase (CAD). Cleavage by caspase-3 is thought to expose cryptic epitopes and cause autoantigenicity of self-antigens []. Dehydroascorbate (DHA) is imported through glucose transporter 1 (GLUT1) and is metabolized through the pentose phosphate pathway (PPP), thereby enhancing reduced glutathione (GSH) levels. DHA also increases surface expression of Fas receptor (FasR) []. Glutathione reductase and TRX reductase synthesize GSH and TRX-DT at the expense of NADPH. Formulation of the PPP and its efficiency to provide NADPH is dependent on the expression of G6PD (glucose 6-phosphate dehydrogenase) and transaldose (TAL) [,]. Dcm is controlled by intracellular GSH/NADH/NADPH levels, integrity of the permeability transition pore complex (PTPC), largely composed of the adenine nucleotie translocator (ANT) (inner membrane) and voltage-dependent anion channel (VDAC) (outer membrane), and translocation and dimerization of proand anti-apoptotic Bcl-2 family members in the intermembrane space []. TCR-activation-induced mitochondrial hyperpolarization is mediated through nitric oxide (NO) production by endothelial/neuronal NO synthase (e/nNOS), which, in turn, is regulated by ROIs and Ca2+; []. Abbreviations: GSSG, oxidized glutathione; IFN-γ, interferon γ; P, phosphate; PLCγ2, phospholipase Cγ2; TGF-β1, transforming growth factor β1; TRX-DT, thioredoxin.

Text mining of the figure suggests these Homo sapiens genes: CD38, PLCG2, CD28, CAD
